Organism: Homo sapiens
Source: UniProt keyword, keyword

Members (60):
ADGRL1, ARF1, ARPC2, BAALC, CACNG2, CDK16, CLN3, CYFIP1, CYFIP2, DNM2, DOC2A, EPS8, FARP1, FLRT2, FMR1, HTR2B, ITSN1, KCNA2, KCNAB2, KCNB1, KCNC2, LGI3, LYPD6, MAGI2, MPDZ, MPST, NDFIP1, NSMF, PACSIN1, PDLIM4, PI4K2A, PICK1, PPP1R9A, PRKCG, PRR12, PTPRS, RASGRP2, RGS17, RPS6KB1, SAMD4A, SH3KBP1, SIPA1L1, SLC17A6, SLC17A7, SLC17A8, SLC1A1, SLC30A3, SLC6A2, SNAP23, SNAP25
SNPH, SORCS2, STON2, STX1A, SYNPR, SYP, UNC5C, VAMP1, VAMP3, VAMP7

Category: Synaptosome